iCBG21FR (BioModels MODEL2102050001): G cgb01100 (part 2 of 4)
Organism: Corynebacterium glutamicum ATCC 13032
558 reactions and 478 genes.

reaction | equation | compartment | EC | gene rule | PMID
DXPS: 1-deoxy-D-xylulose 5-phosphate synthase | Glyceraldehyde 3-phosphate + Pyruvate + H+ -> 1-deoxy-D-xylulose 5-phosphate + CO2 | cytosol | 2.2.1.7 | lcl_NC_006958_1_prot_WP_011014741_1_1801 | -
DXPRIi: 1-deoxy-D-xylulose reductoisomerase | 1-deoxy-D-xylulose 5-phosphate + H+ + NADPH -> 2-C-methyl-D-erythritol 4-phosphate + NADP+ | cytosol | 1.1.1.267 | lcl_NC_006958_1_prot_WP_011014825_1_1913 | -
MEPCT: 2-C-methyl-D-erythritol 4-phosphate cytidylyltransferase | 2-C-methyl-D-erythritol 4-phosphate + H+ + CTP -> 4-(cytidine 5'-diphospho)-2-C-methyl-D-erythritol + Diphosphate | cytosol | 2.7.7.60 | lcl_NC_006958_1_prot_WP_011015289_1_2537 | -
CDPMEK: 4-(cytidine 5'-diphospho)-2-C-methyl-D-erythritol kinase | ATP + 4-(cytidine 5'-diphospho)-2-C-methyl-D-erythritol -> H+ + ADP + 2-phospho-4-(cytidine 5'-diphospho)-2-C-methyl-D-erythritol | cytosol | 2.7.1.148 | lcl_NC_006958_1_prot_WP_011013967_1_884 | -
MECDPS: 2-C-methyl-D-erythritol 2,4-cyclodiphosphate synthase | 2-phospho-4-(cytidine 5'-diphospho)-2-C-methyl-D-erythritol -> CMP + 2-C-methyl-D-erythritol 2,4-cyclodiphosphate | cytosol | 4.6.1.12 | lcl_NC_006958_1_prot_WP_011015288_1_2536 | -
MECDPDH2: 2C-methyl-D-erythritol 2,4 cyclodiphosphate dehydratase | NADH + 2-C-methyl-D-erythritol 2,4-cyclodiphosphate -> NAD+ + H2O + 1-hydroxy-2-methyl-2-(E)-butenyl 4-diphosphate | cytosol | - | lcl_NC_006958_1_prot_WP_003857537_1_1911 | -
DMPPS: 1-hydroxy-2-methyl-2-(E)-butenyl 4-diphosphate reductase (dmpp) | NADH + 1-hydroxy-2-methyl-2-(E)-butenyl 4-diphosphate + H+ -> NAD+ + H2O + Dimethylallyl diphosphate | cytosol | 1.17.1.2 | lcl_NC_006958_1_prot_WP_004568094_1_994 or lcl_NC_006958_1_prot_WP_011014303_1_1318 | -
DMATT: Dimethylallyltranstransferase | Dimethylallyl diphosphate + Isopentenyl diphosphate -> Geranyl diphosphate + Diphosphate | cytosol | 2.5.1.1 | lcl_NC_006958_1_prot_WP_011013676_1_461 or lcl_NC_006958_1_prot_WP_011265892_1_2065 | -
GRTT: Geranyltranstransferase | Geranyl diphosphate + Isopentenyl diphosphate -> Farnesyl diphosphate + Diphosphate | cytosol | 2.5.1.10 | lcl_NC_006958_1_prot_WP_003856785_1_963 or lcl_NC_006958_1_prot_WP_011013676_1_461 or lcl_NC_006958_1_prot_WP_011015115_1_2310 or lcl_NC_006958_1_prot_WP_011265892_1_2065 | -
IPDDI: Isopentenyl-diphosphate D-isomerase | Isopentenyl diphosphate <-> Dimethylallyl diphosphate | cytosol | 5.3.3.2 | lcl_NC_006958_1_prot_WP_020948619_1_2188 | -
IPDPS: 1-hydroxy-2-methyl-2-(E)-butenyl 4-diphosphate reductase (ipdp) | NADH + H+ + 1-hydroxy-2-methyl-2-(E)-butenyl 4-diphosphate -> Isopentenyl diphosphate + NAD+ + H2O | cytosol | 1.17.1.2 | lcl_NC_006958_1_prot_WP_004568094_1_994 or lcl_NC_006958_1_prot_WP_011014303_1_1318 | -
MECDPDH4: 2C-methyl-D-erythritol 2,4 cyclodiphosphate dehydratase | Ferredoxin (reduced form 4:2) + H+ + 2-C-methyl-D-erythritol 2,4-cyclodiphosphate -> H2O + 1-hydroxy-2-methyl-2-(E)-butenyl 4-diphosphate + Ferredoxin (oxidized form 4:2) | cytosol | - | lcl_NC_006958_1_prot_WP_003857537_1_1911 | -
THZPSN: Thiazole phosphate synthesis | ATP + 1-deoxy-D-xylulose 5-phosphate + L-Cysteine + L-Tyrosine -> 4-Methyl-5-(2-phosphoethyl)-thiazole + 4-Hydroxy-benzyl alcohol + AMP + L-Alanine + H2O + CO2 + H+ + Diphosphate | cytosol | - | lcl_NC_006958_1_prot_WP_003857586_1_1936 or lcl_NC_006958_1_prot_WP_003857587_1_1937 or lcl_NC_006958_1_prot_WP_003861894_1_1935 or (lcl_NC_006958_1_prot_WP_003857948_1_2411 and lcl_NC_006958_1_prot_WP_011014241_1_1228) | -
GAPD: Glyceraldehyde-3-phosphate dehydrogenase | Glyceraldehyde 3-phosphate + NAD+ + Phosphate <-> NADH + H+ + 3-Phospho-D-glyceroyl phosphate | cytosol | 1.2.1.59, 1.2.1.12 | lcl_NC_006958_1_prot_2828 or lcl_NC_006958_1_prot_WP_003862250_1_1543 or lcl_NC_006958_1_prot_WP_011013988_1_910 | -
PGK: Phosphoglycerate kinase | ATP + 3-Phospho-D-glycerate <-> ADP + 3-Phospho-D-glyceroyl phosphate | cytosol | 2.7.2.3 | lcl_NC_006958_1_prot_WP_003862252_1_1542 | -
PLPS: Pyridoxal-5-phosphate synthase | Glyceraldehyde 3-phosphate + L-Glutamine + Alpha-D-Ribose 5-phosphate -> L-Glutamate + Pyridoxal 5'-phosphate + Phosphate + H+ + 3 H2O | cytosol | - | lcl_NC_006958_1_prot_WP_003858119_1_764 or lcl_NC_006958_1_prot_WP_011013889_1_765 | -
GLNS: Glutamine synthetase | L-Glutamate + ATP + Ammonium -> H+ + ADP + L-Glutamine + Phosphate | cytosol | 6.3.1.2 | lcl_NC_006958_1_prot_WP_003856962_1_2117 and lcl_NC_006958_1_prot_WP_011014960_1_2105 | -
ANS: Anthranilate synthase | L-Glutamine + Chorismate -> L-Glutamate + Pyruvate + Anthranilate + H+ | cytosol | 4.1.3.27 | lcl_NC_006958_1_prot_WP_003855178_1_2900 or (lcl_NC_006958_1_prot_WP_003855176_1_2899 and lcl_NC_006958_1_prot_WP_011015581_1_2898) or (lcl_NC_006958_1_prot_WP_003855178_1_2900 and lcl_NC_006958_1_prot_WP_011015581_1_2898) | -
ANPRT: Anthranilate phosphoribosyltransferase | 5-Phospho-alpha-D-ribose 1-diphosphate + Anthranilate -> Diphosphate + N-(5-Phospho-D-ribosyl)anthranilate | cytosol | 2.4.2.18 | lcl_NC_006958_1_prot_WP_003855176_1_2899 or lcl_NC_006958_1_prot_WP_003855178_1_2900 | -
PRAIi: Phosphoribosylanthranilate isomerase (irreversible) | N-(5-Phospho-D-ribosyl)anthranilate -> 1-(2-Carboxyphenylamino)-1-deoxy-D-ribulose 5-phosphate | cytosol | 5.3.1.24 | lcl_NC_006958_1_prot_WP_003856418_1_1988 or lcl_NC_006958_1_prot_WP_011015582_1_2901 | -
IGPS: Indole-3-glycerol-phosphate synthase | H+ + 1-(2-Carboxyphenylamino)-1-deoxy-D-ribulose 5-phosphate -> C'-(3-Indolyl)-glycerol 3-phosphate + H2O + CO2 | cytosol | 4.1.1.48 | lcl_NC_006958_1_prot_WP_003856406_1_1983 or lcl_NC_006958_1_prot_WP_011015582_1_2901 | -
TRPS1: Tryptophan synthase (indoleglycerol phosphate) | C'-(3-Indolyl)-glycerol 3-phosphate + L-Serine -> Glyceraldehyde 3-phosphate + H2O + L-Tryptophan | cytosol | 4.2.1.20 | lcl_NC_006958_1_prot_WP_004567953_1_2902 or (lcl_NC_006958_1_prot_WP_004567953_1_2902 and lcl_NC_006958_1_prot_WP_004567954_1_2903) | -
TALA: Transaldolase | Glyceraldehyde 3-phosphate + Sedoheptulose 7-phosphate <-> D-Fructose 6-phosphate + D-Erythrose 4-phosphate | cytosol | 2.2.1.2 | lcl_NC_006958_1_prot_WP_003856053_1_1530 | -
GF6PTA: Glutamine-fructose-6-phosphate transaminase | L-Glutamine + D-Fructose 6-phosphate -> L-Glutamate + D-Glucosamine 6-phosphate | cytosol | 2.6.1.16 | lcl_NC_006958_1_prot_WP_011015000_1_2155 | -
G6PDA: Glucosamine-6-phosphate deaminase | H2O + D-Glucosamine 6-phosphate -> Ammonium + D-Fructose 6-phosphate | cytosol | 3.5.99.6 | lcl_NC_006958_1_prot_WP_011015274_1_2522 | -
MAN6PI: Mannose-6-phosphate isomerase | D-Mannose 6-phosphate <-> D-Fructose 6-phosphate | cytosol | 5.3.1.8 | lcl_NC_006958_1_prot_WP_011013865_1_723 | -
PFK: Phosphofructokinase | D-Fructose 6-phosphate + ATP -> D-Fructose 1,6-bisphosphate + H+ + ADP | cytosol | 2.7.1.11 | lcl_NC_006958_1_prot_WP_011014765_1_1834 or lcl_NC_006958_1_prot_WP_011265707_1_1214 | -
FBP: Fructose-bisphosphatase | H2O + D-Fructose 1,6-bisphosphate -> D-Fructose 6-phosphate + Phosphate | cytosol | 3.1.3.11 | lcl_NC_006958_1_prot_WP_003856830_1_987 or lcl_NC_006958_1_prot_WP_011013898_1_776 | -
PGI: Glucose-6-phosphate isomerase | D-Glucose 6-phosphate <-> D-Fructose 6-phosphate | cytosol | 5.3.1.9 | lcl_NC_006958_1_prot_WP_011013928_1_827 | -
GLUR: Glutamate racemase | D-Glutamate <-> L-Glutamate | cytosol | 5.1.1.3 | lcl_NC_006958_1_prot_WP_011015179_1_2390 | -
HSTPT: Histidinol-phosphate transaminase | L-Glutamate + 3-(Imidazol-4-yl)-2-oxopropyl phosphate -> 2-Oxoglutarate + L-Histidinol phosphate | cytosol | 2.6.1.9 | lcl_NC_006958_1_prot_WP_011013481_1_218 or lcl_NC_006958_1_prot_WP_011014880_1_1993 | -
ABTA: 4-aminobutyrate transaminase | 2-Oxoglutarate + 4-Aminobutanoate -> L-Glutamate + Succinic semialdehyde | cytosol | 2.6.1.19 | lcl_NC_006958_1_prot_WP_011013682_1_467 or lcl_NC_006958_1_prot_WP_011015122_1_2318 | -
LEUTA: Leucine transaminase | L-Leucine + 2-Oxoglutarate <-> L-Glutamate + 4-Methyl-2-oxopentanoate | cytosol | 2.6.1.42, 2.6.1.67, 2.6.1.6 | lcl_NC_006958_1_prot_WP_011014956_1_2095 | -
PSERT: Phosphoserine transaminase | L-Glutamate + 3-Phosphohydroxypyruvate -> 2-Oxoglutarate + O-Phospho-L-serine | cytosol | 2.6.1.52 | lcl_NC_006958_1_prot_WP_011013913_1_805 | -
GLUSy: Glutamate synthase (NADPH) | 2-Oxoglutarate + L-Glutamine + H+ + NADPH -> 2 L-Glutamate + NADP+ | cytosol | 1.4.1.13 | lcl_NC_006958_1_prot_WP_011013686_1_471 or (lcl_NC_006958_1_prot_WP_011013453_1_183 and lcl_NC_006958_1_prot_WP_011013454_1_184) | -
SDPTA: Succinyldiaminopimelate transaminase | N-Succinyl-LL-2,6-diaminoheptanedioate + 2-Oxoglutarate <-> L-Glutamate + N-Succinyl-2-L-amino-6-oxoheptanedioate | cytosol | 2.6.1.17 | lcl_NC_006958_1_prot_WP_011013907_1_791 or lcl_NC_006958_1_prot_WP_011014123_1_1070 | -
VALTA: Valine transaminase | 2-Oxoglutarate + L-Valine <-> L-Glutamate + 3-Methyl-2-oxobutanoate | cytosol | 2.6.1.42, 2.6.1.6 | lcl_NC_006958_1_prot_WP_011014956_1_2095 | -
HSTPTr: Histidinol phosphate transaminase | L-Glutamate + 3-(Imidazol-4-yl)-2-oxopropyl phosphate <-> 2-Oxoglutarate + L-Histidinol phosphate | cytosol | 2.6.1.9 | lcl_NC_006958_1_prot_WP_011013481_1_218 | -
ICDHyr: Isocitrate dehydrogenase (NADP) | Isocitrate + NADP+ <-> 2-Oxoglutarate + NADPH + CO2 | cytosol | 1.1.1.42 | lcl_NC_006958_1_prot_WP_011013800_1_641 | -
PTRCTA: Putrescine Transaminase | 2-Oxoglutarate + Putrescine -> L-Glutamate + 4-Aminobutanal | cytosol | 2.6.1.29, 2.6.1.82 | lcl_NC_006958_1_prot_WP_011015122_1_2318 | -
4ABUTD: 4-Aminobutyraldehyde:NAD+ oxidoreductase | 4-Aminobutanal + H2O + NADP+ -> 2 H+ + 4-Aminobutanoate + NADPH | cytosol | 1.2.1.3, 1.2.1.- | lcl_NC_006958_1_prot_WP_011015386_1_2669 | -
ABUTD: Aminobutyraldehyde dehydrogenase | 4-Aminobutanal + H2O + NAD+ -> 4-Aminobutanoate + NADH + 2 H+ | cytosol | 1.2.1.3, 1.2.1.-, 1.2.1.19 | lcl_NC_006958_1_prot_WP_011013661_1_441 or lcl_NC_006958_1_prot_WP_011013720_1_527 or lcl_NC_006958_1_prot_WP_011015295_1_2545 | -
PSP_L: Phosphoserine phosphatase (L-serine) | O-Phospho-L-serine + H2O -> L-Serine + Phosphate | cytosol | 3.1.3.3 | lcl_NC_006958_1_prot_WP_003855543_1_403 or lcl_NC_006958_1_prot_WP_003856097_1_1504 or lcl_NC_006958_1_prot_WP_003860289_1_2402 | -
CYS: L-cysteine | Hydrogen sulfide + L-Serine -> H2O + L-Cysteine | cytosol | 4.4.1.1, 4.2.1.22 | lcl_NC_006958_1_prot_WP_011014907_1_2028 | -
BTS2: Biotin synthase (ala-L producing) | L-Cysteine + Dethiobiotin -> L-Alanine + Biotin + 2 H+ | cytosol | - | lcl_NC_006958_1_prot_WP_003861135_1_73 | -
BTS3r: Biotin synthase | 2 Sulfur + Dethiobiotin <-> Biotin + Hydrogen sulfide | cytosol | 2.8.1.6 | lcl_NC_006958_1_prot_WP_003861135_1_73 | -
CYSS: Cysteine synthase | Hydrogen sulfide + O-Acetyl-L-serine -> L-Cysteine + Acetate + H+ | cytosol | 2.5.1.47, 2.5.1.65 | lcl_NC_006958_1_prot_WP_011265967_1_2441 | -
CYSDSF: Cysteine desulfurase | L-Cysteine -> L-Alanine + Sulfur | cytosol | - | lcl_NC_006958_1_prot_WP_011014220_1_1196 | -
BTSr: Biotin synthase | Dethiobiotin + Sulfur -> Biotin + 2 H+ | cytosol | 2.8.1.6 | lcl_NC_006958_1_prot_WP_003861135_1_73 | -
PPNCL: Phosphopantothenate-cysteine ligase | D-4'-Phosphopantothenate + L-Cysteine + CTP -> Phosphate + H+ + N-((R)-4-Phosphopantothenoyl)-L-cysteine + CDP | cytosol | 6.3.2.5 | lcl_NC_006958_1_prot_WP_011014475_1_1559 | -
PPCDC: Phosphopantothenoylcysteine decarboxylase | H+ + N-((R)-4-Phosphopantothenoyl)-L-cysteine -> CO2 + Pantetheine 4'-phosphate | cytosol | 4.1.1.36 | lcl_NC_006958_1_prot_WP_011014475_1_1559 or lcl_NC_006958_1_prot_WP_011014543_1_1643 | -
PTPATi: Pantetheine-phosphate adenylyltransferase | ATP + H+ + Pantetheine 4'-phosphate -> Diphosphate + Dephospho-CoA | cytosol | 2.7.7.3 | lcl_NC_006958_1_prot_WP_003858828_1_1286 | -
DPCOAK: Dephospho-CoA kinase | ATP + Dephospho-CoA -> ADP + H+ + CoA | cytosol | 2.7.1.24 | lcl_NC_006958_1_prot_WP_011014305_1_1320 | -
CYTK1: Cytidylate kinase (CMP) | ATP + CMP <-> ADP + CDP | cytosol | 2.7.4.14, 2.7.4.25 | lcl_NC_006958_1_prot_WP_003863776_1_1387 | -
NDPK3: Nucleoside-diphosphate kinase (ATP:CDP) | ATP + CDP <-> ADP + CTP | cytosol | 2.7.4.6 | lcl_NC_006958_1_prot_WP_003859294_1_2253 | -
DASYN120: CDP-diacylglycerol synthetase (n-C12:0) | 1,2-didodecanoyl-sn-glycerol 3-phosphate + H+ + CTP -> CDP-1,2-didodecanoylglycerol + Diphosphate | cytosol | 2.7.7.41 | lcl_NC_006958_1_prot_WP_011014801_1_1881 | -
DASYN140: CDP-diacylglycerol synthetase (n-C14:0) | H+ + CTP + 1,2-ditetradecanoyl-sn-glycerol 3-phosphate -> CDP-1,2-ditetradecanoylglycerol + Diphosphate | cytosol | 2.7.7.41 | lcl_NC_006958_1_prot_WP_011014801_1_1881 | -
DASYN160190: CDP-diacylglycerol synthetase (C16:0, C19:0) | 1,2-sn-glycerol 3-phosphate + H+ + CTP -> Cdp diacylglycerol (C16:0, C19:0) + Diphosphate | cytosol | - | lcl_NC_006958_1_prot_WP_003857552_1_1919 | -
DASYN161: CDP-diacylglycerol synthetase (n-C16:1) | CTP + 1,2-dihexadec-9-enoyl-sn-glycerol 3-phosphate + H+ -> CDP-1,2-dihexadec-9-enoylglycerol + Diphosphate | cytosol | 2.7.7.41 | lcl_NC_006958_1_prot_WP_011014801_1_1881 | -
DASYN180: CDP-diacylglycerol synthetase (n-C18:0) | 1,2-dioctadecanoyl-sn-glycerol 3-phosphate + H+ + CTP -> CDP-1,2-dioctadecanoylglycerol + Diphosphate | cytosol | 2.7.7.41 | lcl_NC_006958_1_prot_WP_011014801_1_1881 | -
DASYN181: CDP-diacylglycerol synthetase (n-C18:1) | 1,2-dioctadec-11-enoyl-sn-glycerol 3-phosphate + H+ + CTP -> CDP-1,2-dioctadec-11-enoylglycerol + Diphosphate | cytosol | 2.7.7.41 | lcl_NC_006958_1_prot_WP_011014801_1_1881 | -
DASYN190190 | H+ + 1,2-sn-glycerol 3-phosphate + CTP -> Cdp diacylglycerol (C19:0, C19:0) + Diphosphate | cytosol | - | lcl_NC_006958_1_prot_WP_003857552_1_1919 | -
DCTPD2: DCTP deaminase | H2O + CTP + H+ -> Ammonium + UTP | cytosol | 3.5.4.13 | lcl_NC_006958_1_prot_WP_003853460_1_2721 | -
CTPS1: CTP synthase  NH3 | UTP + ATP + Ammonium -> ADP + CTP + 2 H+ + Phosphate | cytosol | 6.3.4.2 | lcl_NC_006958_1_prot_WP_003856281_1_1377 | -
HMPK2: Hydroxymethylpyrimidine kinase (CTP) | 4-Amino-5-hydroxymethyl-2-methylpyrimidine + CTP -> 4-Amino-2-methyl-5-phosphomethylpyrimidine + H+ + CDP | cytosol | - | lcl_NC_006958_1_prot_WP_011014382_1_1422 | -
RNDR3: Ribonucleoside-diphosphate reductase (CDP) | CDP + Reduced thioredoxin -> DCDP + Oxidized thioredoxin + H2O | cytosol | 1.17.4.1 | lcl_NC_006958_1_prot_WP_003861174_1_2844 or lcl_NC_006958_1_prot_WP_042383447_1_2409 or (lcl_NC_006958_1_prot_WP_011015189_1_2404 and lcl_NC_006958_1_prot_WP_042383447_1_2409) | -
CYTK2: Cytidylate kinase (dCMP) | ATP + DCMP <-> DCDP + ADP | cytosol | 2.7.4.14, 2.7.4.25, 2.7.4.13 | lcl_NC_006958_1_prot_WP_003863776_1_1387 | -
NDPK7: Nucleoside-diphosphate kinase (ATP:dCDP) | DCDP + ATP <-> DCTP + ADP | cytosol | 2.7.4.6 | lcl_NC_006958_1_prot_WP_003859294_1_2253 | -
DCTPD: DCTP deaminase | DCTP + H2O + H+ -> Ammonium + DUTP | cytosol | 3.5.4.13 | lcl_NC_006958_1_prot_WP_003853460_1_2721 or lcl_NC_006958_1_prot_WP_011014024_1_953 | -
DUTPDP: DUTP diphosphatase | DUTP + H2O -> DUMP + H+ + Diphosphate | cytosol | 3.6.1.23, 3.6.1.9, 3.6.1.- | lcl_NC_006958_1_prot_WP_011014016_1_943 or lcl_NC_006958_1_prot_WP_011014744_1_1804 | -
TMDS: Thymidylate synthase | DUMP + 5,10-Methylenetetrahydrofolate -> 7,8-Dihydrofolate + DTMP | cytosol | 2.1.1.45 | lcl_NC_006958_1_prot_WP_003862391_1_820 or lcl_NC_006958_1_prot_WP_011014793_1_1870 or lcl_NC_006958_1_prot_WP_011015590_1_2913 | -
DTMPK: DTMP kinase | ATP + DTMP <-> ADP + DTDP | cytosol | 2.7.4.9, 2.7.4.13, 2.7.4.12 | lcl_NC_006958_1_prot_WP_003858194_1_728 | -
NDPK4: Nucleoside-diphosphate kinase (ATP:dTDP) | DTDP + ATP <-> DTTP + ADP | cytosol | 2.7.4.6 | lcl_NC_006958_1_prot_WP_003859294_1_2253 | -
G1PTT: Glucose-1-phosphate thymidylyltransferase | H+ + DTTP + D-Glucose 1-phosphate -> DTDPglucose + Diphosphate | cytosol | 2.7.7.24 | lcl_NC_006958_1_prot_WP_011013572_1_327 | -
TDPGDH: DTDPglucose 4,6-dehydratase | DTDPglucose -> H2O + DTDP-4-dehydro-6-deoxy-D-glucose | cytosol | 4.2.1.46 | lcl_NC_006958_1_prot_WP_011013466_1_199 or lcl_NC_006958_1_prot_WP_011013574_1_329 | -
UDG4EP: UDPglucose 4-epimerase | DTDPglucose <-> Dtdp-galactose | cytosol | - | lcl_NC_006958_1_prot_WP_011013564_1_319 | -
NTPP7: Nucleoside triphosphate pyrophosphorylase (dttp) | H2O + DTTP -> H+ + Diphosphate + DTMP | cytosol | 3.6.1.9, 3.6.1.19 | lcl_NC_006958_1_prot_WP_011014016_1_943 | -
NDPK6: Nucleoside-diphosphate kinase (ATP:dUDP) | ATP + DUDP <-> ADP + DUTP | cytosol | 2.7.4.6 | lcl_NC_006958_1_prot_WP_003859294_1_2253 | -
NTPP3: Nucleoside triphosphate pyrophosphorylase (dctp) | DCTP + H2O -> H+ + Diphosphate + DCMP | cytosol | 3.6.1.65, 3.6.1.9, 3.6.1.12 | lcl_NC_006958_1_prot_WP_011014016_1_943 | -
RNDR3b: Ribonucleoside-diphosphate reductase (CDP) (glutaredoxin) | Glutaredoxin (reduced) + CDP -> DCDP + H2O + Glutaredoxin (oxidized) | cytosol | - | lcl_NC_006958_1_prot_WP_042383447_1_2409 or (lcl_NC_006958_1_prot_WP_011015189_1_2404 and lcl_NC_006958_1_prot_WP_042383447_1_2409) | -
NTP5: Nucleoside-triphosphatase (CTP) | H2O + CTP -> Phosphate + H+ + CDP | cytosol | 3.6.1.5, 3.6.1.15 | lcl_NC_006958_1_prot_WP_003863555_1_738 | -
NTPP4: Nucleoside triphosphate pyrophosphorylase (ctp) | H2O + CTP -> H+ + CMP + Diphosphate | cytosol | 3.6.1.65, 3.6.1.8, 3.6.1.9 | lcl_NC_006958_1_prot_WP_011014016_1_943 | -
PPNCL2: Phosphopantothenate-cysteine ligase | D-4'-Phosphopantothenate + L-Cysteine + CTP -> CMP + H+ + Diphosphate + N-((R)-4-Phosphopantothenoyl)-L-cysteine | cytosol | 6.3.2.5 | lcl_NC_006958_1_prot_WP_011014475_1_1559 or lcl_NC_006958_1_prot_WP_011014543_1_1643 | -
CTPS2: CTP synthase (glutamine) | ATP + UTP + L-Glutamine + H2O -> L-Glutamate + CTP + 2 H+ + Phosphate + ADP | cytosol | 6.3.4.2 | lcl_NC_006958_1_prot_WP_003856281_1_1377 | -
GALUi: UTP-glucose-1-phosphate uridylyltransferase (irreversible) | H+ + UTP + D-Glucose 1-phosphate -> Diphosphate + UDPglucose | cytosol | 2.7.7.9, 2.7.7.64 | lcl_NC_006958_1_prot_WP_003858460_1_857 | -
TRE6PS: Alpha,alpha-trehalose-phosphate synthase (UDP-forming) | D-Glucose 6-phosphate + UDPglucose -> UDP + H+ + Alpha,alpha'-Trehalose 6-phosphate | cytosol | 2.4.1.15 | lcl_NC_006958_1_prot_WP_011015258_1_2503 | -
TRE6PP: Trehalose-phosphatase | Alpha,alpha'-Trehalose 6-phosphate + H2O -> Trehalose + Phosphate | cytosol | 3.1.3.12 | lcl_NC_006958_1_prot_WP_003863055_1_2505 | -
MTI: Maltose trehalose isomerase | Trehalose <-> Maltose | cytosol | 5.4.99.16 | lcl_NC_006958_1_prot_WP_011015024_1_2187 or lcl_NC_006958_1_prot_WP_041625531_1_2186 | -
AMALT1: Amylomaltase (maltotriose) | Maltotriose + Maltose -> Maltotetraose + D-Glucose | cytosol | 2.4.1.25 | lcl_NC_006958_1_prot_WP_011015019_1_2181 | -
HEX1: Hexokinase (D-glucose:ATP) | ATP + D-Glucose -> H+ + ADP + D-Glucose 6-phosphate | cytosol | 2.7.1.1, 2.7.1.2 | lcl_NC_006958_1_prot_WP_011014942_1_2078 | -
G6PDH2r: Glucose 6-phosphate dehydrogenase | D-Glucose 6-phosphate + NADP+ <-> 6-phospho-D-glucono-1,5-lactone + H+ + NADPH | cytosol | 1.1.1.363, 1.1.1.49 | lcl_NC_006958_1_prot_WP_011014457_1_1531 | -
PGL: 6-phosphogluconolactonase | 6-phospho-D-glucono-1,5-lactone + H2O -> 6-Phospho-D-gluconate + H+ | cytosol | 3.1.1.31 | lcl_NC_006958_1_prot_WP_003862263_1_1533 | -
GND: Phosphogluconate dehydrogenase | 6-Phospho-D-gluconate + NADP+ -> D-Ribulose 5-phosphate + CO2 + NADPH | cytosol | 1.1.1.351, 1.1.1.44 | lcl_NC_006958_1_prot_WP_003863756_1_1411 | -
RPE: Ribulose 5-phosphate 3-epimerase | D-Ribulose 5-phosphate <-> D-Xylulose 5-phosphate | cytosol | 5.1.3.1 | lcl_NC_006958_1_prot_WP_011014472_1_1553 | -
RPI: Ribose-5-phosphate isomerase | Alpha-D-Ribose 5-phosphate <-> D-Ribulose 5-phosphate | cytosol | 5.3.1.6 | lcl_NC_006958_1_prot_WP_003859211_1_2302 | -
MI1PS: Myo Inositol 1 phosphate synthase | D-Glucose 6-phosphate -> 1D-myo-Inositol 1-phosphate | cytosol | 5.5.1.4 | lcl_NC_006958_1_prot_WP_003855107_1_2865 | -
MI1PP: Myo-inositol 1-phosphatase | 1D-myo-Inositol 1-phosphate + H2O -> Myo-Inositol + Phosphate | cytosol | 3.1.3.25 | lcl_NC_006958_1_prot_WP_003861968_1_1987 or lcl_NC_006958_1_prot_WP_011014746_1_1808 or lcl_NC_006958_1_prot_WP_011265625_1_777 | -
INOSR: Ketoinositol reductase | Myo-Inositol + NADP+ <-> 2-Inosose + H+ + NADPH | cytosol | - | lcl_NC_006958_1_prot_WP_003855225_1_2925 | -
INSCR: Inositol catabolic reactions  lumped | 2-Inosose + ATP -> Malonate semialdehyde + 2 H+ + Dihydroxyacetone phosphate + ADP | cytosol | - | lcl_NC_006958_1_prot_WP_003857138_1_157 and lcl_NC_006958_1_prot_WP_003862468_1_160 and lcl_NC_006958_1_prot_WP_011013434_1_161 | -
MMSAD3: Methylmalonate-semialdehyde dehydrogenase (malonic semialdehyde) | NAD+ + Malonate semialdehyde + CoA -> NADH + CO2 + Acetyl-CoA | cytosol | 1.2.1.27, 1.2.1.-, 1.2.1.18 | lcl_NC_006958_1_prot_WP_011013433_1_159 | -
SERAT: Serine O-acetyltransferase | L-Serine + Acetyl-CoA <-> O-Acetyl-L-serine + CoA | cytosol | 2.3.1.30 | lcl_NC_006958_1_prot_WP_006286028_1_2442 | -
CYSS_2: Cysteine synthase | Hydrogen sulfide + O-Acetyl-L-serine -> L-Cysteine + Acetate + H+ | cytosol | 2.5.1.47, 2.5.1.65 | lcl_NC_006958_1_prot_WP_011265967_1_2441 | -
PPNCL3: 4'-Phosphopantothenate:L-cysteine ligase | D-4'-Phosphopantothenate + ATP + L-Cysteine -> AMP + N-((R)-4-Phosphopantothenoyl)-L-cysteine + H+ + Diphosphate | cytosol | 6.3.2.5, 6.3.2.- | lcl_NC_006958_1_prot_WP_011014475_1_1559 | -
SHSL1: O-succinylhomoserine lyase (L-cysteine) | O-Succinyl-L-homoserine + L-Cysteine -> L-Cystathionine + H+ + Succinate | cytosol | 2.5.1.48 | lcl_NC_006958_1_prot_WP_011015127_1_2323 or lcl_NC_006958_1_prot_WP_011015376_1_2659 | -
CYSTL: Cystathionine b-lyase | L-Cystathionine + H2O -> Pyruvate + Ammonium + L-Homocysteine | cytosol | 4.4.1.8 | lcl_NC_006958_1_prot_WP_003854667_1_631 or lcl_NC_006958_1_prot_WP_011015029_1_2192 | -
HCYSMT: Homocysteine S-methyltransferase | S-Adenosyl-L-methionine + L-Homocysteine -> L-Methionine + S-Adenosyl-L-homocysteine + H+ | cytosol | 2.1.1.-, 2.1.1.10 | lcl_NC_006958_1_prot_WP_011013645_1_418 | -
AHCYSNS: S-adenosylhomocysteine nucleosidase | H2O + S-Adenosyl-L-homocysteine -> Adenine + S-Ribosyl-L-homocysteine | cytosol | 3.2.2.9 | lcl_NC_006958_1_prot_WP_011015392_1_2675 | -
ADPT: Adenine phosphoribosyltransferase | 5-Phospho-alpha-D-ribose 1-diphosphate + Adenine -> AMP + Diphosphate | cytosol | 2.4.2.8, 2.4.2.7 | lcl_NC_006958_1_prot_WP_011014514_1_1607 | -
METAT: Methionine adenosyltransferase | ATP + H2O + L-Methionine -> S-Adenosyl-L-methionine + Diphosphate + Phosphate | cytosol | 2.5.1.6 | lcl_NC_006958_1_prot_WP_003856000_1_1558 | -
UPP3MT: Uroporphyrinogen methyltransferase | 2 S-Adenosyl-L-methionine + Uroporphyrinogen III -> Dihydrosirohydrochlorin + 2 S-Adenosyl-L-homocysteine + H+ | cytosol | 2.1.1.107 | lcl_NC_006958_1_prot_WP_011014811_1_1896 | -
SHCHD2: Sirohydrochlorin dehydrogenase (NAD) | Dihydrosirohydrochlorin + NAD+ -> NADH + Sirohydrochlorin + H+ | cytosol | 1.3.1.76 | lcl_NC_006958_1_prot_WP_011014811_1_1896 | -
SHCHF: Sirohydrochlorin ferrochelatase | Fe2+ + Sirohydrochlorin -> 3 H+ + Siroheme | cytosol | 4.99.1.4 | lcl_NC_006958_1_prot_WP_011014811_1_1896 | -
SHCHD3 | Dihydrosirohydrochlorin + NAD+ -> Sirohydrochlorin 2 + NADH + 2 H+ | cytosol | - | lcl_NC_006958_1_prot_WP_011014811_1_1896 | -
SHCHF2 | Sirohydrochlorin 2 + Fe2+ -> 2 H+ + Siroheme | cytosol | - | lcl_NC_006958_1_prot_WP_011014811_1_1896 | -
METS: Methionine synthase | 5-Methyltetrahydrofolate + L-Homocysteine -> H+ + 5,6,7,8-Tetrahydrofolate + L-Methionine | cytosol | 2.1.1.13 | lcl_NC_006958_1_prot_WP_003856473_1_2021 or lcl_NC_006958_1_prot_WP_011014411_1_1466 | -
ACLS: Acetolactate synthase | 2 Pyruvate + H+ -> CO2 + (S)-2-Acetolactate | cytosol | 2.2.1.6 | lcl_NC_006958_1_prot_WP_006286979_1_1235 or lcl_NC_006958_1_prot_WP_011013388_1_98 or (lcl_NC_006958_1_prot_WP_006286979_1_1235 and lcl_NC_006958_1_prot_WP_011014246_1_1234) | -
KARA1i | H+ + (S)-2-Acetolactate + NADPH -> (R)-2,3-Dihydroxy-3-methylbutanoate + NADP+ | cytosol | - | lcl_NC_006958_1_prot_WP_003854117_1_1236 | -
DHAD1: Dihydroxy-acid dehydratase (2,3-dihydroxy-3-methylbutanoate) | (R)-2,3-Dihydroxy-3-methylbutanoate -> 3-Methyl-2-oxobutanoate + H2O | cytosol | 4.2.1.9 | lcl_NC_006958_1_prot_WP_003854128_1_1231 or lcl_NC_006958_1_prot_WP_051090343_1_452 | -
DHDPS: Dihydrodipicolinate synthase | Pyruvate + L-Aspartate 4-semialdehyde -> H+ + 2,3-Dihydrodipicolinate + 2 H2O | cytosol | - | lcl_NC_006958_1_prot_WP_011014792_1_1869 or lcl_NC_006958_1_prot_WP_011015276_1_2524 | -
DHDPRy: Dihydrodipicolinate reductase (NADPH) | H+ + 2,3-Dihydrodipicolinate + NADPH -> 2,3,4,5-Tetrahydrodipicolinate + NADP+ | cytosol | 1.3.1.26 | lcl_NC_006958_1_prot_WP_011014794_1_1871 | -
THDPS: Tetrahydrodipicolinate succinylase | 2,3,4,5-Tetrahydrodipicolinate + H2O + Succinyl-CoA -> N-Succinyl-2-L-amino-6-oxoheptanedioate + CoA | cytosol | 2.3.1.117 | lcl_NC_006958_1_prot_WP_003863790_1_1073 | -
LDH_D: D-lactate dehydrogenase | NAD+ + D-Lactate <-> NADH + Pyruvate + H+ | cytosol | 1.1.1.28 | lcl_NC_006958_1_prot_WP_011013960_1_876 | -
LDH_L: L-lactate dehydrogenase | NADH + Pyruvate + H+ -> L-Lactate + NAD+ | cytosol | 1.1.1.27 | lcl_NC_006958_1_prot_WP_011015483_1_2780 | -
L_LACD3: L-Lactate dehydrogenase (menaquinone) | Menaquinone 8 + L-Lactate -> Pyruvate + Menaquinol 8 | cytosol | 1.1.2.3 | lcl_NC_006958_1_prot_WP_011015490_1_2787 | -
NO3R2: Nitrate reductase (Menaquinol-8) | Menaquinol 8 [cytosol] + 2 H+ [cytosol] + Nitrate [cytosol] -> Menaquinone 8 [cytosol] + 2 H+ [extracellular space] + Nitrite [cytosol] + H2O [cytosol] | several | - | lcl_NC_006958_1_prot_WP_003854891_1_1150 and lcl_NC_006958_1_prot_WP_011014185_1_1151 and lcl_NC_006958_1_prot_WP_011014186_1_1152 and lcl_NC_006958_1_prot_WP_011014187_1_1153 | -
DHORD5: Dihydroorotic acid (menaquinone-8) | Menaquinone 8 + (S)-Dihydroorotate -> Menaquinol 8 + Orotate | cytosol | - | lcl_NC_006958_1_prot_WP_011014420_1_1478 | -
DHORD3 | (S)-Dihydroorotate + Menaquinone 6 <-> Orotate + Menaquinol 6 | cytosol | 1.3.3.1 | lcl_NC_006958_1_prot_WP_011014420_1_1478 | -
ORPT: Orotate phosphoribosyltransferase | Diphosphate + Orotidine 5'-phosphate <-> 5-Phospho-alpha-D-ribose 1-diphosphate + Orotate | cytosol | 2.4.2.10 | lcl_NC_006958_1_prot_WP_003862850_1_2647 | -
ATPPRT: ATP phosphoribosyltransferase | 5-Phospho-alpha-D-ribose 1-diphosphate + ATP -> 1-(5-Phosphoribosyl)-ATP + Diphosphate | cytosol | 2.4.2.17 | lcl_NC_006958_1_prot_WP_003856149_1_1463 | -
GLUPRT: Glutamine phosphoribosyldiphosphate amidotransferase | 5-Phospho-alpha-D-ribose 1-diphosphate + L-Glutamine + H2O -> L-Glutamate + 5-Phospho-beta-D-ribosylamine + Diphosphate | cytosol | 2.4.2.14 | lcl_NC_006958_1_prot_WP_011014877_1_1989 or lcl_NC_006958_1_prot_WP_011265975_1_2464 | -
HXPRT: Hypoxanthine phosphoribosyltransferase (Hypoxanthine) | 5-Phospho-alpha-D-ribose 1-diphosphate + Hypoxanthine -> Diphosphate + IMP | cytosol | 2.4.2.8 | lcl_NC_006958_1_prot_WP_003856205_1_1427 or lcl_NC_006958_1_prot_WP_006285928_1_2572 | -
ADSS: Adenylosuccinate synthase | GTP + L-Aspartate + IMP -> Phosphate + GDP + 2 H+ + N6-(1,2-Dicarboxyethyl)-AMP | cytosol | 6.3.4.4 | lcl_NC_006958_1_prot_WP_011015361_1_2640 | -
IMPD: IMP dehydrogenase | IMP + H2O + NAD+ -> NADH + H+ + Xanthosine 5'-phosphate | cytosol | 1.1.1.205 | lcl_NC_006958_1_prot_WP_011013757_1_584 and lcl_NC_006958_1_prot_WP_011013758_1_585 and lcl_NC_006958_1_prot_WP_011015302_1_2554 | -
GMPS2: GMP synthase | ATP + Xanthosine 5'-phosphate + L-Glutamine + H2O -> L-Glutamate + GMP + AMP + 2 H+ + Diphosphate | cytosol | 6.3.5.2 | lcl_NC_006958_1_prot_WP_011013761_1_588 | -
GK1: Guanylate kinase (GMP:ATP) | GMP + ATP <-> GDP + ADP | cytosol | 2.7.4.8 | lcl_NC_006958_1_prot_WP_003855988_1_1561 | -
NAMNPP: Nicotinic acid mononucleotide pyrophosphorylase | ATP + Nicotinate + 5-Phospho-alpha-D-ribose 1-diphosphate + H2O -> Phosphate + Nicotinate D-ribonucleotide + ADP + Diphosphate | cytosol | 6.3.4.21 | lcl_NC_006958_1_prot_WP_011015184_1_2398 | -
NAPRT: NAPRTase (rev) | 5-Phospho-alpha-D-ribose 1-diphosphate + H+ + Nicotinate -> Nicotinate D-ribonucleotide + Diphosphate | cytosol | 2.4.2.11 | lcl_NC_006958_1_prot_WP_011015184_1_2398 | -
PRPPS: Phosphoribosylpyrophosphate synthetase | ATP + Alpha-D-Ribose 5-phosphate <-> 5-Phospho-alpha-D-ribose 1-diphosphate + AMP + H+ | cytosol | 2.7.6.1 | lcl_NC_006958_1_prot_WP_003860060_1_916 | -
UPPRT: Uracil phosphoribosyltransferase | Uracil + 5-Phospho-alpha-D-ribose 1-diphosphate -> UMP + Diphosphate | cytosol | 2.4.2.9 | lcl_NC_006958_1_prot_WP_003858289_1_661 or lcl_NC_006958_1_prot_WP_003862208_1_1568 | -
FRD2rpp: Fumarate reductase / succinate dehydrogenase (irreversible) (periplasmic, membrane potential dissipating) | Menaquinone 8 [cytosol] + 2 H+ [periplasm] + Succinate [cytosol] -> Menaquinol 8 [cytosol] + Fumarate [cytosol] + 2 H+ [cytosol] | several | - | lcl_NC_006958_1_prot_WP_003855465_1_361 and lcl_NC_006958_1_prot_WP_011013606_1_362 and lcl_NC_006958_1_prot_WP_011013607_1_363 | -
LDH_D2: D-lactate dehydrogenase | D-Lactate + Menaquinone 8 -> Pyruvate + Menaquinol 8 | cytosol | - | lcl_NC_006958_1_prot_WP_011013960_1_876 | -
MCITL2: Methylisocitrate lyase | Methylisocitrate <-> Pyruvate + Succinate | cytosol | 4.1.3.30 | lcl_NC_006958_1_prot_1027 or lcl_NC_006958_1_prot_WP_011013822_1_672 or lcl_NC_006958_1_prot_WP_011265603_1_635 | -
PC: Pyruvate carboxylase | Pyruvate + ATP + Bicarbonate -> Phosphate + Oxaloacetate + H+ + ADP | cytosol | 6.4.1.1 | lcl_NC_006958_1_prot_WP_011013816_1_666 or lcl_NC_006958_1_prot_WP_011014744_1_1804 | -